EC 2.4.1.325: TDP-N-acetylfucosamine:lipid II N-acetylfucosaminyltransferase (BRENDA)
Reaction: dTDP-4-acetamido-4,6-dideoxy-alpha-D-galactose + N-acetyl-beta-D-mannosaminouronyl-(1->4)-N-acetyl-alpha-D-glucosaminyl-diphospho-ditrans,octacis-undecaprenol = dTDP + 4-acetamido-4,6-dideoxy-alpha-D-galactosyl-(1->4)-N-acetyl-beta-D-mannosaminouronyl-(1->4)-N-acetyl-alpha-D-glucosaminyl-diphospho-ditrans,octacis-undecaprenol
Class: Transferases > Glycosyltransferases > Hexosyltransferases
Synonyms: TDP-Fuc4NAc:lipid II Fuc4NAc transferase, TDP-Fuc4NAc:lipid II Fuc4NAc-transferase, wecF
MetaCyc pathways: enterobacterial common antigen biosynthesis

Protein:
- Escherichia coli [Rahman 2001]

Natural substrates and products:
- dTDP-4-acetamido-4,6-dideoxy-alpha-D-galactose + N-acetyl-beta-D-mannosaminouronyl-(1->4)-N-acetyl-alpha-D-glucosaminyl-diphospho-ditrans,octacis-undecaprenol -> dTDP + 4-acetamido-4,6-dideoxy-alpha-D-galactosyl-(1->4)-N-acetyl-beta-D-mannosaminouronyl-(1->4)-N-acetyl-alpha-D-glucosaminyl-diphospho-ditrans,octacis-undecaprenol; Escherichia coli [Rahman 2001]

Subunits:
- x * 41500, SDS-PAGE; Escherichia coli [Rahman 2001]

Molecular weight:
- 41500 Da (x * 41500, SDS-PAGE); Escherichia coli [Rahman 2001]

Purification:
- Ni+-NTA agarose resin column chromatography; Escherichia coli [Rahman 2001]

Names used:
- TDP-Fuc4NAc:lipid II Fuc4NAc transferase; Escherichia coli [Rahman 2001]
- wecF (gene name, formerly rffT); Escherichia coli [Rahman 2001]

References:
[Rahman 2001] Rahman, A.; Barr, K.; Rick, P. Identification of the structural gene for the TDP-Fuc4NAc: Lipid II Fuc4NAc transferase involved in synthesis of enterobacterial common antigen in Escherichia coli K-12 (2001), J. Bacteriol., 183, 6509-6516.